Valine, leucine, and isoleucine metabolism in Cricetulus griseus
Subsystem of iCHOv1_DG44, a genome-scale metabolic model of Cricetulus griseus. It holds 20 reactions and 24 genes.
The model file names no subsystems; reactions are grouped by the subsystem or pathway that their identifiers have in BiGG, VMH, KEGG or MetaCyc, so a group may be only a fragment of its pathway.

reaction | equation | compartment | EC | gene rule | PMID
2-methylacyl-coa dehydrogenase, trans-2-Methylbut-2-enoyl-CoA forming | 2-Methylbutanoyl-CoA + FAD -> Trans-2-Methylbut-2-enoyl-CoA + FADH2 | mitochondria | 1.3.99.3 | Acadsb or Acads or Acadm | -
Enoyl-coa hydratase, 3-Hydroxy-2-methylbutyryl-CoA forming | Trans-2-Methylbut-2-enoyl-CoA + H2O <-> (S)-3-Hydroxy-2-methylbutyryl-CoA | mitochondria | 4.2.1.17 | Echs1 or (Hadha and Hadhb) or Ehhadh | -
(2S,3S)-3-hydroxy-2-methylbutanoyl-CoA:NAD+ oxidoreductase | (S)-3-Hydroxy-2-methylbutyryl-CoA + NAD+ <-> 2-Methyl-3-acetoacetyl-CoA + H+ + NADH | mitochondria | 1.1.1.35, 1.1.1.178 | Hsd17b10 | -
Acetyl-CoA C-acyltransferase | 2-Methyl-3-acetoacetyl-CoA + CoA <-> Acetyl-CoA + Propanoyl-CoA | mitochondria | 2.3.1.9, 2.3.1.16 | Acat1 | -
Propionyl-CoA carboxylase, mitochondrial | ATP + Bicarbonate + Propanoyl-CoA -> ADP + H+ + (S)-Methylmalonyl-CoA + Phosphate | mitochondria | 6.4.1.3 | Pccb and Pcca | -
(S)-Methylmalonyl-CoA hydrolase Propanoate metabolism EC:3.1.2.17 | H2O + (S)-Methylmalonyl-CoA -> Methylmalonate + CoA + H+ | mitochondria | 3.1.2.17 | - | -
(S)-Methylmalonate semialdehyde:NAD+ oxidoreductase Valine, leucine and isoleucine degradation EC:1.2.1.3 | 2-Methyl-3-oxopropanoate + H2O + NAD+ <-> Methylmalonate + 2 H+ + NADH | mitochondria | 1.2.1.3 | Aldh7a1 or Aldh2 or LOC100757658 or Aldh9a1 or Aldh1b1 | -
Isovaleryl-coa dehydrogenase | FAD + Isovaleryl-CoA -> 3-Methylbut-2-enoyl-CoA + FADH2 | mitochondria | 1.3.99.10, 1.3.8.7, 1.3.8.4 | Ivd or Acadm | -
Methylcrotonoyl-CoA carboxylase, mitochondrial | 3-Methylbut-2-enoyl-CoA + ATP + Bicarbonate <-> 3-Methylglutaconyl-CoA + ADP + H+ + Phosphate | mitochondria | 6.4.1.4 | Mccc1 and Mccc2 | -
Methylglutaconyl-coa hydratase | 3-Methylglutaconyl-CoA + H2O <-> Hydroxymethylglutaryl CoA | mitochondria | 4.2.1.18 | Auh | -
3-hydroxyisobutyrate dehydrogenase, mitochondrial | 3-Hydroxy-2-methylpropanoate + NAD+ <-> 2-Methyl-3-oxopropanoate + H+ + NADH | mitochondria | 1.1.1.31 | Hibadh | -
Malonate-semialdehyde dehydrogenase (acetylating), mitochondrial | 2-Methyl-3-oxopropanoate + CoA + NAD+ -> H+ + (R)-Methylmalonyl-CoA + NADH | mitochondria | 1.2.1.18 | - | -
Methylmalonyl-CoA mutase | (R)-Methylmalonyl-CoA <-> Succinyl-CoA | mitochondria | 5.4.99.2 | Mmut | -
L-Isoleucine oxidase | H2O + L-Isoleucine + O2 -> (S)-3-Methyl-2-oxopentanoate + Hydrogen peroxide + Ammonium | cytosol | 1.4.3.2 | - | -
Isoleucine transaminase | 2-Oxoglutarate + L-Isoleucine <-> (S)-3-Methyl-2-oxopentanoate + L-Glutamate | cytosol | 2.6.1.42 | Bcat1 | -
Leucine transaminase | 2-Oxoglutarate + L-Leucine <-> 4-Methyl-2-oxopentanoate + L-Glutamate | cytosol | 2.6.1.42, 2.6.1.6, 2.6.1.67 | Bcat1 | -
Valine transaminase | 2-Oxoglutarate + L-Valine <-> 3-Methyl-2-oxobutanoate + L-Glutamate | cytosol | 2.6.1.42, 2.6.1.6 | Bcat1 | -
Dihydrolipoyllysine-residue (2-methylpropanoyl)transferase, Isobutyryl-CoA forming | S-(2-Methylpropanoyl)-dihydrolipoamide + CoA <-> Dihydrolipoamide + Isobutyryl-CoA | mitochondria | 2.3.1.168 | - | -
2-methylacyl-coa dehydrogenase, 2-Methylprop-2-enoyl-CoA forming | FAD + Isobutyryl-CoA -> 2-Methylprop-2-enoyl-CoA + FADH2 | mitochondria | 1.3.99.3 | Acad8 or Acadsb | -
Enoyl-coa hydratase, 3-Hydroxyisobutyryl-CoA forming | 2-Methylprop-2-enoyl-CoA + H2O <-> (S)-3-Hydroxyisobutyryl-CoA | mitochondria | 4.2.1.17 | Echs1 or (Hadha and Hadhb) or Ehhadh | -